Reaction: (2E,9Z)-octadecadienoyl-CoA (MNXM1101947) + FADH2 (MNXM1105762) + 2 H(+) (MNXM1) = FAD (MNXM1364149) + (9Z)-octadecenoyl-CoA (MNXM1364155)
Mass and charge balanced.
Compounds:
- (2E,9Z)-octadecadienoyl-CoA (MNXM1101947; chebi:77553), C39H62N7O17P3S, charge -4, SMILES CCCCCCCC/C=C\CCCCC/C=C/C(=O)SCCNC(=O)CCNC(=O)[C@H](O)C(C)(C)COP(=O)([O-])OP(=O)([O-])OC[C@H]1O[C@@H](N2C=NC3=C2N=CN=C3N)[C@H](O)[C@@H]1OP(=O)([O-])[O-]
- FADH2 (MNXM1105762; chebi:58307), C27H33N9O15P2, charge -2, SMILES CC1=CC2=C(C=C1C)N(C[C@H](O)[C@H](O)[C@H](O)COP(=O)([O-])OP(=O)([O-])OC[C@H]1O[C@@H](N3C=NC4=C3N=CN=C4N)[C@H](O)[C@@H]1O)C1=C(N2)C(=O)NC(=O)N1
- H(+) (MNXM1; mnx:PROTON), H, charge 1, SMILES [H+]
- FAD (MNXM1364149; chebi:57692), C27H33N9O15P2, charge 0, SMILES CC1=CC2=C(C=C1C)N(C[C@H](O)[C@H](O)[C@H](O)COP(=O)(O)OP(=O)(O)OC[C@H]1O[C@@H](N3C=NC4=C3N=CN=C4N)[C@H](O)[C@@H]1O)C1=NC(=O)NC(=O)C1=N2
- (9Z)-octadecenoyl-CoA (MNXM1364155; chebi:57387), C39H64N7O17P3S, charge -4, SMILES CCCCCCCC/C=C\CCCCCCCC(=O)SCCNC(=O)CCNC(=O)[C@H](O)C(C)(C)COP(=O)([O-])OP(=O)([O-])OC[C@H]1O[C@@H](N2C=NC3=C2N=CN=C3N)[C@H](O)[C@@H]1OP(=O)([O-])[O-]

The same reaction in each source database:
- BiGG: Flavin adenine dinucleotide reduced + Trans,Cis-Octadeca-2,9-Dienoyl Coenzyme A = Flavin adenine dinucleotide oxidized + Octadecenoyl-CoA (n-C18:1CoA)
- Rhea: (9Z)-octadecenoyl-CoA + FAD + H(+) = (2E,9Z)-octadecadienoyl-CoA + FADH2
- SABIO-RK: FAD + Oleoyl-CoA = FADH2 + 2-trans-9-trans-Octadecendienoyl-CoA
- VMH: Flavin adenine dinucleotide oxidized + Octadecenoyl-CoA (n-C18:1CoA) => Flavin adenine dinucleotide reduced + Trans,Cis-Octadeca-2,9-Dienoyl Coenzyme A

Names: Long-Chain-Acyl Coenzyme A Dehydrogenase; long-chain-acyl-CoA dehydrogenase
EC numbers: 1.3.8.8 (long-chain-acyl-CoA dehydrogenase)
Source identifiers: BiGG r1472, Rhea 40871, SABIO-RK 11500, VMH r1472
MetaNetX MNXR130551
